EC 2.6.1.18: beta-alanine-pyruvate transaminase (BRENDA) (part 1 of 2)
Reaction: L-alanine + 3-Oxopropanoate = pyruvate + beta-Alanine
Class: Transferases > Transferring nitrogenous groups > Transaminases
Synonyms: aminotransferase, beta-alanine-pyruvate, AptA, beta-A:P TAm, beta-alanine-alpha-alanine transaminase, beta-alanine-pyruvate aminotransferase, beta-alanine:pyruvate transaminase, omega-amino acid:pyruvate transaminase, omega-TA, omega-transaminase, PAO2
BRENDA pathways: alanine metabolism; glutamate and glutamine metabolism; glycine metabolism
KEGG pathways: Alanine, aspartate and glutamate metabolism; Microbial metabolism in diverse environments; Phosphonate and phosphinate metabolism; Propanoate metabolism; Taurine and hypotaurine metabolism; Valine, leucine and isoleucine degradation; beta-Alanine metabolism
MetaCyc pathways: 2-aminoethylphosphonate biosynthesis; 2-aminoethylphosphonate degradation I; 2-aminoethylphosphonate degradation II; 4-aminobutanoate degradation IV; beta-alanine biosynthesis II; beta-alanine degradation II; glycine biosynthesis III; taurine degradation I

Protein in Achromobacter denitrificans: aptA (Q7WWK8) (gene aptA) [Yun 2004]; studied in [Hoehne 2008]
Natural substrates and products in Achromobacter denitrificans: L-beta-amino-n-butyric acid + pyruvate -> 3-oxo-n-butyric acid + alanine [Yun 2004]
Substrates and products in Achromobacter denitrificans: (R,S)-1,2-dimethylpropylamine + pyruvate -> 3-methyl-2-oxobutane + alanine (7.5% of activity with L-beta-amino-n-butyric acid) [Yun 2004]; (R,S)-1,5-dimethylhexylamine + pyruvate -> 6-methyl-2-oxoheptane + alanine (8.3% of activity with L-beta-amino-n-butyric acid) [Yun 2004]; (R,S)-2-aminoheptane + pyruvate -> 2-oxoheptane + alanine (9.1% of activity with L-beta-amino-n-butyric acid) [Yun 2004]; (R,S)-sec-butylamine + pyruvate -> ? + alanine (7.3% of activity with L-beta-amino-n-butyric acid) [Yun 2004]; (S)-alpha-methylbenzylamine + pyruvate -> acetophenone + alanine (14% of activity with L-beta-amino-n-butyric acid) [Yun 2004]; beta-alanine + pyruvate -> malonic semialdehyde + L-alanine (10% of activity with L-beta-amino-n-butyric acid) [Yun 2004]; butyraldehyde + (S)-alpha-methylbenzylamine -> ? + acetophenone (118% of activity with pyruvate) [Yun 2004]; glyoxylate + (S)-alpha-methylbenzylamine -> glycine + acetophenone (13% of activity with pyruvate) [Yun 2004]; L-beta-amino-n-butyric acid + pyruvate -> 3-oxobutyrate + alanine (high activity, highly stereoselective enzyme) [Yun 2004]; L-beta-homoleucine + pyruvate -> 5-methyl-3-oxohexanoate + alanine (2.6% of activity with L-beta-amino-n-butyric acid) [Yun 2004]; L-beta-leucine + pyruvate -> 4-methyl-3-oxopentanoate + alanine (4.3% of activity with L-beta-amino-n-butyric acid) [Yun 2004]; substrate specificity, (R,S)-alpha-ethylbenzylamine, L-beta-homoisoleucin, L-3-amino-3-phenylpropanoic acid, (R,S)-1,2-dimethylbutylamine, oxalacetate, alpha-ketoglutarate, and ethylacetoacetate are no substrates [Yun 2004]; propion aldehyde + (S)-alpha-methylbenzylamine -> ? + acetophenone (105% of activity with pyruvate) [Yun 2004]; pyruvic aldehyde + (S)-alpha-methylbenzylamine -> ? + acetophenone (5% of activity with pyruvate) [Yun 2004]; pyruvate + (R,S)-1-benzylpyrrolidin-3-amine -> L-alanine + (3R)-1-benzylpyrrolidin-3-amine + 1-benzylpyrrolidin-3-one (50% conversion, 81% enantiomeric excess) [Hoehne 2008]; pyruvate + (R,S)-phenyl 3-aminopyrrolidine-1-carboxylate -> L-alanine + phenyl (3R)-3-aminopyrrolidine-1-carboxylate + phenyl 3-oxopyrrolidine-1-carboxylate (51% conversion, 99% enantiomeric excess) [Hoehne 2008]; pyruvate + (R,S)-piperidin-3-amine -> L-alanine + (3R)-piperidin-3-amine + piperidin-3-one (55% conversion, 97% enantiomeric excess) [Hoehne 2008]; pyruvate + (R,S)-pyrrolidin-3-amine -> L-alanine + (3R)-pyrrolidin-3-amine + pyrrolidin-3-one (52% conversion, 89% enantiomeric excess) [Hoehne 2008]
Substrates and products in Achromobacter denitrificans: pyruvate + (R,S)-tert-butyl 3-aminopiperidine-1-carboxylate -> L-alanine + tert-butyl (3R)-3-aminopiperidine-1-carboxylate + tert-butyl 3-oxopiperidine-1-carboxylate (54% conversion, 72% enantiomeric excess) [Hoehne 2008]; pyruvate + (R,S)-tert-butyl 3-aminopyrrolidine-1-carboxylate -> L-alanine + tert-butyl (3R)-3-aminopyrrolidine-1-carboxylate + tert-butyl 3-oxopyrrolidine-1-carboxylate (50% conversion, 98% enantiomeric excess) [Hoehne 2008]
Cofactors in Achromobacter denitrificans: pyridoxal 5'-phosphate [Yun 2004]
Inhibitors (-) in Achromobacter denitrificans: 3-amino-2,3-dihydrobenzoic acid (i.e. gabaculine, strong inhibition) [Yun 2004]; aminooxyacetic acid (strong inhibition) [Yun 2004]; hydroxylamine (strong inhibition) [Yun 2004]
KM in Achromobacter denitrificans: kinetics [Yun 2004]; 11 mM for pyruvate (recombinant enzyme) [Yun 2004]; 56 mM for L-beta-amino-n-butyric acid (recombinant enzyme) [Yun 2004]
Specific activity in Achromobacter denitrificans: 77.2 µmol/min/mg (purified recombinant enzyme) [Yun 2004]
Cloning in Achromobacter denitrificans: gene aptA, DNA and amino acid sequence determination and analysis, functional expression of the His-tagged enzyme in Escherichia coli strain BL21 [Yun 2004]
Purification in Achromobacter denitrificans: recombinant His-tagged enzyme from Escherichia coli strain BL21 [Yun 2004]
Application in Achromobacter denitrificans: the enzyme can be utilized as a catalyst for kinetic resolution of beta-amino acids and amines [Yun 2004]; synthesis (enzymatic synthesis of enantiomerically pure D-beta-amino-n-butyric acid from racemic beta-amino-n-butyric acid) [Yun 2004]
Names used in Achromobacter denitrificans: AptA [Yun 2004]; omega-amino acid:pyruvate transaminase [Yun 2004]

Protein in Variovorax paradoxus: studied in [Buss 2018a]
Reaction and mechanism in Variovorax paradoxus: L-alanine + 3-oxopropanoate = pyruvate + beta-alanine (reaction mechanism with beta-phenylalanine as an amino donor and 2-oxoglutarate as an acceptor, detailed overview) [Buss 2018a]
Natural substrates and products in Variovorax paradoxus: pyruvate + beta-alanine <=> L-alanine + 3-oxopropanoate [Buss 2018a]; pyruvate + beta-phenylalanine <=> L-alanine + 3-oxo-phenylpropanoate [Buss 2018a]
Substrates and products in Variovorax paradoxus: 2-oxoglutarate + (S)-beta-phenylalanine <=> L-glutamate + 3-oxo-phenylpropanoate [Buss 2018a]; 2-oxoglutarate + rac-beta-phenylalanine <=> L-glutamate + 3-oxo-phenylpropanoate [Buss 2018a]
Cofactors in Variovorax paradoxus: pyridoxal 5'-phosphate (PLP) [Buss 2018a]
KM in Variovorax paradoxus: thermodynamics of wild-type and mutant enzymes [Buss 2018a]
Specific activity in Variovorax paradoxus: 24 µmol/min/mg (purified recombinant mutant G98M, pH 7.2, 40°C, substrate rac-beta-phenylalanine with 2-oxoglutarate) [Buss 2018a]; 26 µmol/min/mg (purified recombinant wild-type enzyme, pH 7.2, 40°C, substrate rac-beta-phenylalanine with 2-oxoglutarate) [Buss 2018a]
Function in Variovorax paradoxus: structure-function analysis, overview [Buss 2018a]
Variants in Variovorax paradoxus: D392K (site-directed mutagenesis, slightly reduced activity compared to wild-type enzyme) [Buss 2018a]; E345F (site-directed mutagenesis, reduced activity compared to wild-type enzyme) [Buss 2018a]; E391K (site-directed mutagenesis, reduced activity compared to wild-type enzyme) [Buss 2018a]; G165M (best DELTADELTAG prediction, the mutant shows a 3.3fold reduction in enzymatic activity and an only a slight improvement in the Tm value, which stresses the importance of experimental evaluation of the theoretical data) [Buss 2018a]; G165M (site-directed mutagenesis, reduced activity compared to wild-type enzyme) [Buss 2018a]; G98M (site-directed mutagenesis, slightly reduced activity compared to wild-type enzyme) [Buss 2018a]; G98M/D392K (site-directed mutagenesis, reduced activity compared to wild-type enzyme) [Buss 2018a]; G98M/E345F (site-directed mutagenesis, reduced activity compared to wild-type enzyme) [Buss 2018a]; synthesis and optical resolution of beta-phenylalanine and other important aromatic beta-amino acids by biotransformation utilizing an omega-transaminase (omega-TA) from Variovorax paradoxus. Design of mutant variants of the omega-TA to gain higher process stability on the basis of predictions calculated by using the FoldX software. Thermostabilization of a nonthermostable S-selective omega-TA by FoldX-guided site-directed mutagenesis. The melting point (Tm) of the best-performing mutant is increased to 59.3°C, an increase of 4.0°C relative to the Tm value of the wild-type enzyme, whereby the mutant fully retains its specific activity [Buss 2018a]
pH optimum in Variovorax paradoxus: 7.2 (assay at) [Buss 2018a]
pH range in Variovorax paradoxus: 5-9 (activity range of wild-type enzyme, inactive above) [Buss 2018a]
Temperature optimum in Variovorax paradoxus: 40 °C (assay at) [Buss 2018a]
Thermal stability in Variovorax paradoxus: 54.3 °C (Tm of recombinant mutant enzyme E391K) [Buss 2018a]; 55.3 °C (Tm of recombinant wild-type) [Buss 2018a]; 56.2 °C (Tm of recombinant mutant enzyme E345F) [Buss 2018a]; 56.7 °C (Tm of recombinant mutant enzyme D392K) [Buss 2018a]; 58.8 °C (Tm of recombinant mutant enzyme G98M/D345F) [Buss 2018a]; 59.3 °C (Tm of recombinant mutant enzyme G98M) [Buss 2018a]; 59.4 °C (Tm of recombinant mutant enzyme G98M/E392K) [Buss 2018a]
Cloning in Variovorax paradoxus: recombinant expression of His6-tagged wild-type and mutant enzymes in Escherichia coli strain BL21(DE3) [Buss 2018a]
Purification in Variovorax paradoxus: recombinant His6-tagged wild-type and mutant enzymes from Escherichia coli strain BL21(DE3) by nickel affinity chromatography and ultrafiltration [Buss 2018a]
Names used in Variovorax paradoxus: omega-transaminase [Buss 2018a]; omega-VpTA [Buss 2018a]; S-selective omega-TA [Buss 2018a]

Protein in Vibrio fluvialis: studied in [Yun 2003, Hoehne 2008, Bea 2011, Seo 2012]
Substrates and products in Vibrio fluvialis: (S)-alpha-methylbenzylamine + pyruvate -> acetophenone + alanine [Yun 2003]; pyruvate + (R,S)-1-benzylpyrrolidin-3-amine -> L-alanine + (3R)-1-benzylpyrrolidin-3-amine + 1-benzylpyrrolidin-3-one (49% conversion, 77% enantiomeric excess) [Hoehne 2008]; pyruvate + (R,S)-phenyl 3-aminopyrrolidine-1-carboxylate -> L-alanine + phenyl (3R)-3-aminopyrrolidine-1-carboxylate + phenyl 3-oxopyrrolidine-1-carboxylate (50% conversion, 99% enantiomeric excess) [Hoehne 2008]; pyruvate + (R,S)-piperidin-3-amine -> L-alanine + (3R)-piperidin-3-amine + piperidin-3-one (55% conversion, 96% enantiomeric excess) [Hoehne 2008]; pyruvate + (R,S)-pyrrolidin-3-amine -> L-alanine + (3R)-pyrrolidin-3-amine + pyrrolidin-3-one (55% conversion, 86% enantiomeric excess) [Hoehne 2008]; pyruvate + (R,S)-tert-butyl 3-aminopiperidine-1-carboxylate -> L-alanine + tert-butyl (3R)-3-aminopiperidine-1-carboxylate + tert-butyl 3-oxopiperidine-1-carboxylate (54% conversion, 76% enantiomeric excess) [Hoehne 2008]; pyruvate + (R,S)-tert-butyl 3-aminopyrrolidine-1-carboxylate -> L-alanine + tert-butyl (3R)-3-aminopyrrolidine-1-carboxylate + tert-butyl 3-oxopyrrolidine-1-carboxylate (50% conversion, 90% enantiomeric excess) [Hoehne 2008]; 3-fluoropyruvate + (1S)-1-phenyl-ethanamine to overcome the product inhibition by acetophenone, a biphasic reaction is used; products: (R)-3-fluoroalanine + acetophenone [Bea 2011]; 2-oxobutyrate + benzylamine -> L-homoalanine + benzaldehyde (enzyme inhibition by benzaldehyde is the major hurdle in carrying out the omega-TA reaction efficiently. To overcome the product inhibition, a biphasic reaction system in which an organic solvent is employed to extract the inhibitory benzaldehyde from an aqueous system is used) [Seo 2012]
Cofactors in Vibrio fluvialis: pyridoxal 5'-phosphate [Yun 2003, Seo 2012]
Inhibitors (-) in Vibrio fluvialis: (R)-1-phenylethanol (is a poor inhibitor which reduces enzyme activity by 10% at 25 mM) [Yun 2003]; no inhibition by D-glucose [Yun 2003]; acetophenone in the presence of 5 mM acetophenone, the reactivity of the enzyme towards F-pyruvate decreased by 78% [Bea 2011]; benzaldehyde [Seo 2012]
pH optimum in Vibrio fluvialis: 8 (assay at) [Yun 2003]
Temperature optimum in Vibrio fluvialis: 37 °C (assay at) [Yun 2003, Seo 2012]; 37 assay at [Bea 2011]
Cloning in Vibrio fluvialis: overexpression of the enzyme in Escherichia coli strain BL21 [Yun 2003]; expressed in Escherichia coli as a His-tagged fusion protein [Bea 2011]; expressed in Escherichia coli [Seo 2012]
Purification in Vibrio fluvialis: using Ni-NTA chromatography [Bea 2011]; using an Ni-NTA affinity column [Seo 2012]
Application in Vibrio fluvialis: synthesis (enzymatic synthesis of enantiomerically pure (R)-1-phenylethanol and (R)-alpha-methylbenzylamine from racemic alpha-methylbenzylamine in a coupled assay using the omega-transaminase, alcohol dehydrogenase, and glucose dehydrogenase) [Yun 2003]; biotechnology (an alternative deracemization method for the efficient production of L-homoalanine using D-amino acid oxidase (vide infra) and omega-TA is proposed) [Seo 2012]
Names used in Vibrio fluvialis: omega-TA [Yun 2003, Seo 2012]; omega-transaminase [Yun 2003, Bea 2011]
Specific activity (µmol/min/mg) in Vibrio fluvialis: 25 specific activity of the purified enzyme is comparable to the purified native enzyme, pH 7, 37°C [Bea 2011]
pH Optimum in Vibrio fluvialis: 7 assay at [Bea 2011]

Protein in Pseudomonas fluorescens: ATCC 11250 [Hayaishi 1961]
Substrates and products in Pseudomonas fluorescens: beta-alanine + 2-oxobutanoate -> malonic semialdehyde + 2-aminobutanoate (at 9% of the activity with pyruvate) [Hayaishi 1961]; beta-alanine + 2-oxohexanoate -> malonic semialdehyde + L-norleucine (at 6% of the activity with pyruvate) [Hayaishi 1961]; beta-alanine + 2-oxoisohexanoate -> malonic semialdehyde + L-isoleucine (at 4% of the activity with pyruvate) [Hayaishi 1961]; beta-alanine + acetoacetate -> malonic semialdehyde + 3-aminobutanoate (at 4% of the activity with pyruvate) [Hayaishi 1961]; beta-alanine + glyoxylic acid -> malonic semialdehyde + glycine (at 17% of the activity with pyruvate) [Hayaishi 1961]; beta-alanine + pyruvate <=> malonic semialdehyde + L-alanine (i.e. 3-aminopropanoate + 2-oxopropanoate) [Hayaishi 1961]; pyruvate + 2-aminoisobutanoate -> L-alanine + 2-oxo-3-methylpropanoate (at 4% of the activity with beta-alanine) [Hayaishi 1961]; pyruvate + 4-aminobutanoate -> L-alanine + succinic semialdehyde (at 118% of the activity with beta-alanine) [Hayaishi 1961]; pyruvate + 5-aminopentanoate -> L-alanine + 5-oxopentanoate (at 17% of the activity with beta-alanine) [Hayaishi 1961]; pyruvate + 6-aminohexanoate -> L-alanine + 6-oxohexanoate (at 134% of the activity with beta-alanine) [Hayaishi 1961]; pyruvate + DL-3-aminoisobutanoate -> L-alanine + 3-oxoisobutanoate (at 160% of the activity with beta-alanine) [Hayaishi 1961]; pyruvate + glycine -> L-alanine + glyoxylate (at 15% of the activity with beta-alanine) [Hayaishi 1961]; pyruvate + L-2,4-diaminobutanoate -> L-alanine + ? (at 4% of the activity with beta-alanine) [Hayaishi 1961]; pyruvate + L-lysine -> L-alanine + ? (at 7% of the activity with beta-alanine) [Hayaishi 1961]; pyruvate + L-ornithine -> L-alanine + ? (at 1% of the activity with beta-alanine) [Hayaishi 1961]; pyruvate + taurine -> L-alanine + 2-oxoethanesulfonic acid (at 8% of the activity with beta-alanine) [Hayaishi 1961]
Activators (+) in Pseudomonas fluorescens: pyridoxamine 5'-phosphate (shows 20% of pyridoxal 5'-phosphate activation) [Hayaishi 1961]
Inhibitors (-) in Pseudomonas fluorescens: p-chloromercuribenzoate (0.1 mM, 70% inhibition) [Hayaishi 1961]
KM in Pseudomonas fluorescens: 14 mM for beta-Alanine (pH 8.0, 35°C, cosubstrate pyruvate) [Hayaishi 1961]; 62 mM for pyruvate (pH 8.0, 35°C, cosubstrate beta-alanine) [Hayaishi 1961]
Specific activity in Pseudomonas fluorescens: 56.6 µmol/min/mg [Hayaishi 1961]
pH optimum in Pseudomonas fluorescens: 9.2 [Hayaishi 1961]
pH range in Pseudomonas fluorescens: 7-11 (approx. 35% of maximal activity at pH 7.0, approx. 50% of maximal activity at pH 11.0) [Hayaishi 1961]
Temperature optimum in Pseudomonas fluorescens: 35 °C (assay at) [Hayaishi 1961]
Storage in Pseudomonas fluorescens: -20°C, several weeks, no loss of activity [Hayaishi 1961]
Purification in Pseudomonas fluorescens: heat treatment, alumina C-gamma gel, protamine sulfate, ammonium sulfate [Hayaishi 1961]
Names used in Pseudomonas fluorescens: beta-alanine-alpha-alanine transaminase [Hayaishi 1961]

Protein in Bacillus cereus: K-22 [Nakano 1977]
Substrates and products in Bacillus cereus: beta-alanine + 2-oxobutanoate -> malonic semialdehyde + 2-aminobutanoate (2-oxo-n-butyric acid) [Nakano 1977]; beta-alanine + 2-oxobutanoate -> malonic semialdehyde + 2-aminobutanoate (at 64% of the activity with pyruvate) [Nakano 1977]; beta-alanine + 2-oxoisopentanoate -> malonic semialdehyde + L-valine (at 13% of the activity with pyruvate) [Nakano 1977]; beta-alanine + 2-oxopentanoate -> malonic semialdehyde + L-norvaline (at 27% of the activity with pyruvate) [Nakano 1977]; beta-alanine + oxaloacetic acid -> malonic semialdehyde + L-aspartate (at 115% of the activity with pyruvate) [Nakano 1977]; beta-alanine + pyruvate -> malonic semialdehyde + L-alanine (i.e. 3-aminopropanoate + 2-oxopropanoate) [Nakano 1977]; pyruvate + 2-aminoethylphosphonic acid -> L-alanine + 2-oxoethylphosphonic acid (at 28% of the activity with beta-alanine) [Nakano 1977]; pyruvate + 4-aminobutanoate -> L-alanine + succinic semialdehyde (at 43% of the activity with beta-alanine) [Nakano 1977]; pyruvate + 6-aminohexanoate -> L-alanine + 6-oxohexanoate (at 9% of the activity with beta-alanine) [Nakano 1977]; pyruvate + propylamine -> L-alanine + propanal (at 37% of the activity with beta-alanine) [Nakano 1977]
Cofactors in Bacillus cereus: pyridoxal 5'-phosphate (a pyridoxal phosphate protein, 40% stimulation on addition of the cofactor even after the enzyme has previously been incubated with saturating amounts of pyridoxal phosphate) [Nakano 1977]
Inhibitors (-) in Bacillus cereus: cysteine (0.5 mM, 14% inhibition) [Nakano 1977]; glutathione (0.5 mM, 12% inhibition) [Nakano 1977]; Monoiodoacetic acid (0.5 mM, 24% inhibition) [Nakano 1977]; p-chloromercuribenzoate (0.5 mM, 71% inhibition) [Nakano 1977]
KM in Bacillus cereus: 1.1 mM for beta-Alanine (pH 10.0, 35°C, cosubstrate pyruvate) [Nakano 1977]
pH optimum in Bacillus cereus: 10 [Nakano 1977]
Temperature optimum in Bacillus cereus: 35 °C [Nakano 1977]
pH stability in Bacillus cereus: 6.5-10.5 (stable) [Nakano 1977]
Thermal stability in Bacillus cereus: 40 °C (stable up to) [Nakano 1977]
Purification in Bacillus cereus: K-22, partial purification [Nakano 1977]

Protein in Arabidopsis thaliana: studied in [Fuchs 2014]; At3g08860 (Q9SR86) [Parthasarathy 2019]
Natural substrates and products in Arabidopsis thaliana: L-alanine + 3-oxopropanoate <=> pyruvate + beta-alanine [Parthasarathy 2019]
Substrates and products in Arabidopsis thaliana: 1-hydroxy-3-methylbutan-2-one + L-alanine -> (2S)-2-amino-3-methylbutan-1-ol + pyruvate (product: aqueous medium, 99% conversion, 99% ee) [Fuchs 2014]
Cofactors in Arabidopsis thaliana: pyridoxal 5'-phosphate (PLP) [Parthasarathy 2019]
Function in Arabidopsis thaliana: evolution (aminotransferase enzymes function via a bimolecular double displacement ping-pong mechanism where an amino acid usually serves as the amino donor and an alpha-keto acid serves as the amino acceptor. Aminotransferases are ubiquitous in the three domains of life and are involved in a variety of metabolic pathways including amino acid metabolism, nitrogen assimilation, gluconeogenesis, responses to a number of biotic/abiotic stresses, and among other pathways. The aminotransferase gene family in the model plant Arabidopsis thaliana consists of 44 genes, eight of which are suggested to be alanine aminotransferases. One of the putative alanine aminotransferases genes, At3g08860, is attributed the function of alanine:glyoxylate aminotransferase/beta-alanine:pyruvate aminotransferase based on the analysis of gene expression networks and homology to other beta-alanine aminotransferases in plants) [Parthasarathy 2019]; metabolism (the expression of At3g08860 is highly coordinated with the genes of the uracil degradation pathway leading to the non-proteinogenic amino acid beta-alanine) [Parthasarathy 2019]; structural analysis and homology modeling of the At3g08860-encoded enzyme [Parthasarathy 2019]; physiological function (the enzyme produces beta-alanine, which is an osmoprotectant in plants) [Parthasarathy 2019]
Expression in Arabidopsis thaliana: up-regulated (the enzyme is specifically upregulated in response to osmotic stress, but not other stresses (beta-alanine is an osmoprotectant in plants)) [Parthasarathy 2019]
Localisation in Arabidopsis thaliana: mitochondrion (the first 93 nucleotides of the full-length cDNA are predicted to encode the signal sequence that denote localization to the mitochondria) [Parthasarathy 2019]
Subunits in Arabidopsis thaliana: x * 50000, recombinant His-tagged enzyme, SDS-PAGE [Parthasarathy 2019]
pH optimum in Arabidopsis thaliana: 8 (assay at) [Parthasarathy 2019]
Temperature optimum in Arabidopsis thaliana: 30 °C (assay at) [Parthasarathy 2019]
Cloning in Arabidopsis thaliana: locus At3g08860, DNA and amino acid sequence determination, analysis, and comparisons, recombinant expression of the enzyme lacking the N-terminal signal sequence and functional complementation of two Escherichia coli mutants (panD and HYE032) auxotrophic for the amino acids, L-alanine (proteinogenic) and beta-alanine (non-proteinogenic). The enzyme is not able to complement the Escherichia coli mutant DL39, that harbors a mutation in the tyrosine aminotransferase (tyrB) gene which leads to auxotrophy for L-tyrosine and L-phenylalanine. Recombinant expression of His-tagged enzyme in Escherichia coli [Parthasarathy 2019]
Purification in Arabidopsis thaliana: recombinant His-tagged enzyme from Escherichia coli [Parthasarathy 2019]
Application in Arabidopsis thaliana: synthesis (optically pure valinol (ee >99%) is prepared employing different omega-transaminases from the corresponding prochiral hydroxy ketone. By the choice of the enzyme the (R)- as well as the (S)-enantiomer are accessible) [Fuchs 2014]
Names used in Arabidopsis thaliana: alanine:glyoxylate aminotransferase/beta-alanine:pyruvate aminotransferase [Parthasarathy 2019]; At3g08860 (locus name) [Parthasarathy 2019]; beta-alanine-pyruvate aminotransferase 3 (UniProt) [Parthasarathy 2019]; beta-alanine:pyruvate aminotransferase [Parthasarathy 2019]; bifunctional enzyme, see also EC 2.6.1.44 [Parthasarathy 2019]

Protein in uncultured bacterium: omega-transaminase library screening [Buss 2018b]
Reaction and mechanism in uncultured bacterium: L-alanine + 3-oxopropanoate = pyruvate + beta-alanine (the reaction mechanism of transaminase-catalyzed reactions consists of two half-reactions and is described as a ping-pong-bi-bi mechanism) [Buss 2018b]
Natural substrates and products in uncultured bacterium: L-alanine + 3-oxopropanoate <=> pyruvate + beta-alanine [Buss 2018b]
Substrates and products in uncultured bacterium: (S)-1-phenylethylamine + 3-oxopropanoate <=> acetophenone + beta-alanine [Buss 2018b]; ethyl benzoylacetate + o-xylylenediamine -> beta-phenylalanine ethyl ester + ? [Buss 2018b]; isopropylamine + 3-oxopropanoate <=> acetone + beta-alanine [Buss 2018b]; development of beta-phenylalanine ester synthesis method from stable beta-keto ester substrate using engineered omega-transaminase. The omega-transaminase mutants 3FCR_4M and ATA117 11Rd show great potential for further engineering experiments aiming at the synthesis of chiral (S)- and (R)-phenylalanine esters. This alternative approach results in the conversion of 32% and 13% for the (S)- and (R)-enantiomer, respectively. Furthermore, the (S)-phenylalanine ethyl ester is isolated by performing a semi-preparative synthesis [Buss 2018b]
Cofactors in uncultured bacterium: pyridoxal 5'-phosphate (PLP) [Buss 2018b]
Function in uncultured bacterium: evolution (fold type I and IV of PLP-dependent omega-transaminases (omega-TAs) show (R)- and (S)-selectivity, respectively) [Buss 2018b]; the reaction mechanism of transaminase-catalyzed reactions consists of two half-reactions and is described as a ping-pong-bi-bi mechanism. The widespread alpha-TAs are limited to alpha-amino acids, containing the amino or keto group in the alpha position to a carboxylic function. In contrast, omega-TAs are able to transfer amino groups in different positions to the carboxylic moiety or even in the absence of carboxylic functions [Buss 2018b]
Variants in uncultured bacterium: development of beta-phenylalanine ester synthesis method from stable beta-keto ester substrate using engineered omega-transaminase. The omega-transaminase mutants 3FCR_4M and ATA117 11Rd show great potential for further engineering experiments aiming at the synthesis of chiral (S)- and (R)-phenylalanine esters. This alternative approach results in the conversion of 32% and 13% for the (S)- and (R)-enantiomer, respectively. Furthermore, the (S)-phenylalanine ethyl ester is isolated by performing a semi-preparative synthesis [Buss 2018b]
pH optimum in uncultured bacterium: 7.5 (assay at) [Buss 2018b]
Temperature optimum in uncultured bacterium: 30 °C (assay at) [Buss 2018b]
Cloning in uncultured bacterium: recombinant expression of His-tagged enzyme in Escherichia coli strain BL21(DE3) [Buss 2018b]
Purification in uncultured bacterium: recombinant His-tagged enzyme from Escherichia coli strain BL21(DE3) by nickel affinity chromatography [Buss 2018b]
Application in uncultured bacterium: synthesis (a prominent example for beta-amino acids in pharmaceuticals is beta-phenylalanine, present in the natural substance paclitaxel (Taxol), which is a prominent anti-cancer agent. Method development for production of chiral beta-phenylalanine ethyl ester, which can be chemically or enzymatically hydrolyzed to (R)- or (S)-phenylalanine. Asymmetric synthesis of the beta-phenylalanine ethyl ester an upscaling, overview) [Buss 2018b]
Names used in uncultured bacterium: 3FCR_4M mutant [Buss 2018b]; ATA117 11Rd mutant [Buss 2018b]; omega-transaminase [Buss 2018b]

Protein in Pseudomonas aeruginosa: studied in [Ingram 2006]
Natural substrates and products in Pseudomonas aeruginosa: beta-alanine + pyruvate -> malonic semialdehyde + L-alanine [Ingram 2006]
Substrates and products in Pseudomonas aeruginosa: (S)-alpha-methylbenzylamine + pyruvate -> acetophenone + L-alanine [Ingram 2006]; L-erythrulose + pyruvate -> 2-amino-1,3,4-butanetriol + ? [Ingram 2006]; D-methylbenzylamine is not accepted as an amine donor [Ingram 2006]
Cofactors in Pseudomonas aeruginosa: pyridoxal 5'-phosphate [Ingram 2006]
Subunits in Pseudomonas aeruginosa: tetramer (4 * 43000) [Ingram 2006]
Molecular weight in Pseudomonas aeruginosa: 43000 Da (4 * 43000) [Ingram 2006]
pH optimum in Pseudomonas aeruginosa: 7 (for reactions with (S)-alpha-methylbenzylamine and L-erythrulose) [Ingram 2006]; 8.5 (above pH 8.5, for reactions with the natural substrates beta-alanine and pyruvate) [Ingram 2006]
Thermal stability in Pseudomonas aeruginosa: 25 °C (the rate of the reaction with the purified enzyme in 100 mM potassium phosphate buffer, pH 7.0 with 2 mM pyridoxal phosphate cofactor at 25°C slows markedly after 50 h with little further product formation up to 75 h) [Ingram 2006]
Stability in Pseudomonas aeruginosa: the rate of the reaction with the purified enzyme in 100 mM potassium phosphate buffer, pH 7.0 with 2 mM pyridoxal phosphate cofactor at 25°C slows markedly after 50 h with little further product formation up to 75 h [Ingram 2006]
Cloning in Pseudomonas aeruginosa: expressed in Escherichia coli BL21gold(DE3) cells [Ingram 2006]
Purification in Pseudomonas aeruginosa: nickel column chromatography [Ingram 2006]
Names used in Pseudomonas aeruginosa: beta-A:P TAm [Ingram 2006]; beta-alanine:pyruvate transaminase [Ingram 2006]; PAO2 [Ingram 2006]

Protein in Pseudomonas sp.: studied in [Wilding 2016]
Substrates and products in Pseudomonas sp.: 1,10-decanediamine + propionaldehyde -> 10-aminodecanaldehyde + 1-aminopropane (97.2% of the activity with amine donor 8-aminooctanoate) [Wilding 2016]; 1,6-hexamethylenediamine + propionaldehyde -> ? + 1-aminopropane (55.5% of the activity with amine donor 8-aminooctanoate) [Wilding 2016]; 12-aminododecanoate + propionaldehyde -> 12-oxododecanoate + 1-aminopropane [Wilding 2016]; 4-aminobutanoate + butanaldehyde -> 4-oxobutanoate + 1-aminobutane (4-aminobutanoate, 91% of the activity with amine donor 8-aminooctanoate) [Wilding 2016]; 5-aminopentanoate + glyceraldehyde -> 5-oxopentanoate + 1-amino-2,3-dihydroxypropane (5-aminopentanoate, 52.7% of the activity with amine donor 8-aminooctanoate, glyceraldehyde , 34.1% of the activity with amine acceptor butanaldehyde) [Wilding 2016]; 6-aminohexanoate + glyceraldehyde -> 6-oxohexanoate + 1-amino-2,3-dihydroxypropane (62.5% of the activity with amine donor 8-aminooctanoate) [Wilding 2016]; 6-aminohexanol + propionaldehyde -> 6-oxohexanol + 1-aminopropane (70% of the activity with amine donor 8-aminooctanoate) [Wilding 2016]; 7-aminoheptanoate + glyceraldehyde -> 7-oxoheptanoate + 1-amino-2,3-dihydroxypropane (68.9% of the activity with amine donor 8-aminooctanoate) [Wilding 2016]; 8-aminooctanoate + glyceraldehyde -> 8-oxooctanoate + 1-amino-2,3-dihydroxypropane [Wilding 2016]; beta-alanine + propionaldehyde -> malonic semialdehyde + 1-aminopropane (beta-alanine, 54% of the activity with amine donor 8-aminooctanoate, propionaldehyde, 68.3% of the activity with amine acceptor butanaldehyde) [Wilding 2016]; cadaverine + propionaldehyde -> ? + 1-aminopropane (86.2% of the activity with amine donor 8-aminooctanoate) [Wilding 2016]; DL-aminoisobutanoate + propionaldehyde -> oxoisobutanoate + 1-aminopropane (62.2% of the activity with amine donor 8-aminooctanoate) [Wilding 2016]; enzyme is active with a broad substrate range which includes alpha-, beta- and omega-amino acids, as well as alpha,omega-diamines and a number of other industrially relevant compounds [Wilding 2016]
Variants in Pseudomonas sp.: R414K (19.9% of wild-type activity with substrate beta-alanine, 9.6% with substrate cadaverine, 20.5% with substrate 1,3-diaminopropane) [Wilding 2016]
Crystal structure in Pseudomonas sp.: protein forms a dimer containing a large activesite pocket and unusual phosphorylated histidine residues [Wilding 2016]
Names used in Pseudomonas sp.: FG99_15380 [Wilding 2016]

References:
[Hayaishi 1961] Hayaishi, O.; Nishizuka, Y.; Tatibana, M.; Takeshita, M.; Kuno, S. Enzymatic studies on the metabolism of beta-alanine (1961), J. Biol. Chem., 236, 781-790.
[Nakano 1977] Nakano, Y.; Tokunaga, H.; Kitaoka, S. Two omega-amino acid transaminases from Bacillus cereus (1977), J. Biochem., 81, 1375-1381.
[Yun 2004] Yun, H.; Lim, S.; Cho, B.K.; Kim, B.G. omega-Amino acid:pyruvate transaminase from Alcaligenes denitrificans Y2k-2: a new catalyst for kinetic resolution of beta-amino acids and amines (2004), Appl. Environ. Microbiol., 70, 2529-2534.
[Yun 2003] Yun, H.; Yang, Y.H.; Cho, B.K.; Hwang, B.Y.; Kim, B.G. Simultaneous synthesis of enantiomerically pure (R)-1-phenylethanol and (R)-alpha-methylbenzylamine from racemic alpha-methylbenzylamine using omega-transaminase/alcohol dehydrogenase/glucose dehydrogenase coupling reaction (2003), Biotechnol. Lett., 25, 809-814.
[Ingram 2006] Ingram, C.U.; Bommer, M.; Smith, M.E.; Dalby, P.A.; Ward, J.M.; Hailes, H.C.; Lye, G.J. One-pot synthesis of amino-alcohols using a de-novo transketolase and beta-alanine:pyruvate transaminase pathway in Escherichia coli (2006), Biotechnol. Bioeng., 96, 559-569.
[Hoehne 2008] Hoehne, M.; Robins, K.; Bornscheuer, U.T. A protection strategy substantially enhances rate and enantioselectivity in omega-transaminase-catalyzed kinetic resolutions (2008), Adv. Synth. Catal., 350, 807-812.
[Bea 2011] Bea, H.; Lee, S.; Yun, H. Asymmetric synthesis of (R)-3-fluoroalanine from 3-fluoropyruvate using omega-transaminase (2011), Biotechnol. Bioprocess Eng., 16, 291-296.
[Seo 2012] Seo, Y.M.; Mathew, S.; Bea, H.S.; Khang, Y.H.; Lee, S.H.; Kim, B.G.; Yun, H. Deracemization of unnatural amino acid: homoalanine using D-amino acid oxidase and omega-transaminase (2012), Org. Biomol. Chem., 10, 2482-2485.
[Wilding 2016] Wilding, M.; Peat, T.S.; Newman, J.; Scott, C. A beta-alanine batabolism pathway containing a highly promiscuous omega-transaminase in the 12-aminododecanate-degrading Pseudomonas sp. strain AAC (2016), Appl. Environ. Microbiol., 82, 3846-3856.
[Fuchs 2014] Fuchs, C.; Simon, R.; Riethorst, W.; Zepeck, F.; Kroutil, W. Synthesis of (R)- or (S)-valinol using omega-transaminases in aqueous and organic media (2014), Bioorg. Med. Chem., 22, 5558-5562.
[Buss 2018a] Buss, O.; Muller, D.; Jager, S.; Rudat, J.; Rabe, K.S. Improvement in the thermostability of a beta-amino acid converting omega-transaminase by using FoldX (2018), ChemBioChem, 19, 379-387 .
[Buss 2018b] Buss, O.; Voss, M.; Delavault, A.; Gorenflo, P.; Syldatk, C.; Bornscheuer, U.; Rudat, J. beta-Phenylalanine ester synthesis from stable beta-keto ester substrate using engineered omega-transaminases (2018), Molecules, 23, 1211 .
[Parthasarathy 2019] Parthasarathy, A.; Adams, L.E.; Savka, F.C.; Hudson, A.O. The Arabidopsis thaliana gene annotated by the locus tag At3g08860 encodes alanine aminotransferase (2019), Plant Direct, 3, e00171 .